MNXR172951: glycine hydroxymethyltransferase

Reaction: Enzyme-inhibitor complex (MNXM1099741) = holo-SHMT (MNXM1100181) + hydrazinecarbothioamide (MNXM819790)
Not balanced or not checked.
Compounds:
- Enzyme-inhibitor complex (MNXM1099741; sabiorkM:30233)
- holo-SHMT (MNXM1100181; sabiorkM:31069)
- hydrazinecarbothioamide (MNXM819790; chebi:49929), CH5N3S, charge 0, SMILES [H]N([H])C(=S)N([H])N([H])[H]
EC numbers: 2.1.2.1 (glycine hydroxymethyltransferase)

The same reaction in each source database:
- SABIO-RK 15183: holo-SHMT + Thiosemicarbazide = Enzyme-inhibitor complex
